KTN1-AS1 (Homo sapiens): relations recorded in Comparative Toxicogenomics Database
Gene-to-gene relations here were derived automatically, often by joining two papers through a shared chemical. They need not mean that one gene acts on the other.

KTN1-AS1 has its state changed by AQP7 [PMID 11972053, 32406909]; AQP9 [PMID 11972053, 19341753, 32406909]; AS3MT [PMID 28537708, 32406909]; CTSL [PMID 23968587, 32406909]; GSTO1 [PMID 16930657, 32406909]; PNP [PMID 12928150, 19248796, 32406909]; SLCO1B1 [PMID 16479312, 32406909].
KTN1-AS1 is affected by 4,4'-sulfonyldiphenol [PMID 31601247]; all-trans-retinoic acid [PMID 23724009]; arsenite(3-) [PMID 32406909]; bisphenol A [PMID 27685785, 31601247]; cisplatin [PMID 27392435]; fulvestrant [PMID 31601247]; paracetamol [PMID 22230336].
KTN1-AS1 is in a complex with G3BP1.